4-octylphenol
Danio rerio, Comparative Toxicogenomics Database, MeSH C080417

4-octylphenol results in increased expression of mRNA:
- vtg1 (PMID 29199129)

Interactions in context:
- [SULT1ST1 protein co-treated with Phosphoadenosine Phosphosulfate] affects the sulfation of 4-octylphenol (PMID 12943655)
- 4-octylphenol inhibits the reaction [SULT1ST2 protein affects the sulfation of Estradiol] (PMID 12943655)
- [SULT1ST2 protein co-treated with Phosphoadenosine Phosphosulfate] affects the sulfation of 4-octylphenol (PMID 12943655)
